MNXR96776: Cardiolipin hydrolase (periplasm, n-C14:1)

Reaction: Phosphatidylglycerol (ditetradec-7-enoyl, n-C14:1) (MNXM2029) + 1,2-ditetradec-7-enoyl-sn-glycerol 3-phosphate (MNXM90512) = Cardiolipin (tetratetradec-7-enoyl, n-C14:1) (MNXM7149) + H2O (WATER)
Mass and charge balanced.
Compounds:
- Phosphatidylglycerol (ditetradec-7-enoyl, n-C14:1) (MNXM2029; biggM:pg141), C34H62O10P, charge -1, SMILES CCCCCCC=CCCCCCC(=O)OCC(COP(=O)([O-])OCC(O)CO)OC(=O)CCCCCC=CCCCCCC
- 1,2-ditetradec-7-enoyl-sn-glycerol 3-phosphate (MNXM90512; biggM:pa141), C31H56O8P, charge -1, SMILES CCCCCCC=CCCCCCC(=O)OCC(COP(=O)([O-])O)OC(=O)CCCCCC=CCCCCCC
- Cardiolipin (tetratetradec-7-enoyl, n-C14:1) (MNXM7149; biggM:clpn141), C65H116O17P2, charge -2, SMILES CCCCCCC=CCCCCCC(=O)OCC(COP(=O)([O-])OCC(O)COP(=O)([O-])OCC(COC(=O)CCCCCC=CCCCCCC)OC(=O)CCCCCC=CCCCCCC)OC(=O)CCCCCC=CCCCCCC
- H2O (WATER; mnx:WATER), H2O, charge 0, SMILES [H]O[H]

The same reaction in each source database:
- BiGG CLPNH141pp (Cardiolipin hydrolase (periplasm, n-C14:1)): H+ + 1,2-ditetradec-7-enoyl-sn-glycerol 3-phosphate + Phosphatidylglycerol (ditetradec-7-enoyl, n-C14:1) = Cardiolipin (tetratetradec-7-enoyl, n-C14:1) + H2O H2O
